Reactions of a pathway with the enzymes measured for them
1. S-Adenosyl-L-methionine + Anthranilate <-> S-Adenosyl-L-homocysteine + N-Methylanthranilate
2. 3 Malonyl-CoA + N-Methylanthraniloyl-CoA <-> H2O + 4 Coenzyme A + 3 CO2 + 1,3-Dihydroxy-N-methyl-acridone
   acridone synthase (EC 2.3.1.159): Ruta graveolens ACS2 (Q9FSC0)

Pathway: Acridone alkaloid biosynthesis (SABIO-RK).